Ortholog: benzene/toluene/chlorobenzene dioxygenase subunit beta
KEGG ortholog K16268
Symbol: todC2, bedC2, tcbAb
EC: 1.14.12.3, 1.14.12.11, 1.14.12.26

Reactions catalysed:
  Benzene + Oxygen + NADH + H+ <=> cis-1,2-Dihydrobenzene-1,2-diol + NAD+ (R03543)
  Toluene + Oxygen + NADH + H+ <=> Toluene-cis-dihydrodiol + NAD+ (R03559)
  1,4-Dichlorobenzene + Oxygen + NADH + H+ <=> 3,6-Dichloro-cis-1,2-dihydroxycyclohexa-3,5-diene + NAD+ (R05429)
  1,2,4-Trichlorobenzene + NADH + H+ + Oxygen <=> 3,4,6-Trichloro-cis-1,2-dihydroxycyclohexa-3,5-diene + NAD+ (R06831)
  Chlorobenzene + Oxygen + NADH + H+ <=> 3-Chloro-cis-1,2-dihydroxycyclohexa-3,5-diene + NAD+ (R06856)
  Trichloroethene + Oxygen + H2O + NADH + H+ <=> Glyoxylate + 3 Hydrochloric acid + NAD+ (R09151)
  Trichloroethene + Oxygen + 2 H2O + NADH + H+ <=> 2 Formate + 3 Hydrochloric acid + NAD+ (R09152)

Pathways:
  Chlorocyclohexane and chlorobenzene degradation (map00361)
  Benzoate degradation (map00362)
  Toluene degradation (map00623)
  Chloroalkane and chloroalkene degradation (map00625)
  Metabolic pathways (map01100)
  Microbial metabolism in diverse environments (map01120)
  Degradation of aromatic compounds (map01220)

Modules:
  Benzene/toluene degradation, benzene => catechol / toluene => 3-methylcatechol (M00547)

Functional classification:
  Enzymes > 1. Oxidoreductases > 1.14  Acting on paired donors, with incorporation or reduction of molecular oxygen > 1.14.12  With NADH or NADPH as one donor, and incorporation of two atoms of oxygen into the other donor > 1.14.12.3  benzene 1,2-dioxygenase
  Enzymes > 1. Oxidoreductases > 1.14  Acting on paired donors, with incorporation or reduction of molecular oxygen > 1.14.12  With NADH or NADPH as one donor, and incorporation of two atoms of oxygen into the other donor > 1.14.12.11  toluene dioxygenase
  Enzymes > 1. Oxidoreductases > 1.14  Acting on paired donors, with incorporation or reduction of molecular oxygen > 1.14.12  With NADH or NADPH as one donor, and incorporation of two atoms of oxygen into the other donor > 1.14.12.26  chlorobenzene dioxygenase
  Dioxygenases [br01602.html] > Dioxygenases in aromatic ring cleavage

Cross-references:
  GO: 0018619 0018624 0018609

References:
  Fong KP et al. Characterization and expression of the plasmid-borne bedD gene from Pseudomonas putida ML2, which codes for a NAD+-dependent cis-benzene dihydrodiol dehydrogenase. J Bacteriol 178:5592-601 (1996) PMID:8824602
  Zylstra GJ and Gibson DT. Toluene degradation by Pseudomonas putida F1. Nucleotide sequence of the todC1C2BADE genes and their expression in Escherichia coli. J Biol Chem 264:14940-6 (1989) PMID:2670929
  Werlen C et al. The broad substrate chlorobenzene dioxygenase and cis-chlorobenzene dihydrodiol dehydrogenase of Pseudomonas sp. strain P51 are linked evolutionarily to the enzymes for benzene and toluene degradation. J Biol Chem 271:4009-16 (1996) PMID:8626733
